Pathway figure: Hydroxylases involved in terpenoid biosynthesis: a review
Paper: Hydroxylases involved in terpenoid biosynthesis: a review. Zihan Zhang, et al. Bioresour Bioprocess. 2023 Dec;10(1):39. PMC10992849, F14

Caption: Proposed partial biosynthetic pathway of gibberellins, including GA12 and GA111
